One subsystem of Capuani2015 - Human Core Catabolic Network (BioModels MODEL1506170000), a genome-scale metabolic model of Homo sapiens: 1 reaction.

- 8 Acetyl-CoA + 23 ATP + 14 NADPH + 17 H2O => Hexadecanoate (n-C16:0) + 8 CoA + 14 NADP+ + 23 ADP + 23 Phosphate + 10 H+ in the model. citrate shuttle, no gene assigned.

Subsystem: Fatty acid elongation